Reaction: Reduced flavin + (-)-tabersonine + O2 = Flavin + H2O
Not balanced or not checked.

The same reaction in each source database:
- ModelSEED: O2 + Tabersonine + Reduced flavin = H2O + Flavin

Names: tabersonine 16-hydroxylase
EC numbers: 1.14.14.103 (tabersonine 16-hydroxylase)
Source identifiers: ModelSEED rxn48271
MetaNetX MNXR187897
